MNXR199872: reaction in the MetaNetX namespace

Reaction: 3-formamidosalicyl-[AntG acyl-carrier protein] + an L-threonyl-[AntC non-ribosomal peptide synthase] = a holo [AntG acyl-carrier protein] + antimycin intermediate 1-[AntC non-ribosomal peptide synthase] + H(+)
Mass and charge balanced.
Compounds:
- 3-formamidosalicyl-[AntG acyl-carrier protein] (MNXM1562621; metacycM:3-Formamidosalicyl-AntG), C22H30N4O11PS*2, charge -1, SMILES [*]N[C@@H](COP(=O)([O-])OCC(C)(C)[C@@H](O)C(=O)NCCC(=O)NCCSC(=O)C1=CC=CC(NC=O)=C1O)C([*])=O
- an L-threonyl-[AntC non-ribosomal peptide synthase] (MNXM1562949; metacycM:L-threonyl-AntC), C18H33N4O10PS*2, charge 0, SMILES [*]N[C@@H](COP(=O)([O-])OCC(C)(C)[C@@H](O)C(=O)NCCC(=O)NCCSC(=O)[C@@H]([NH3+])[C@@H](C)O)C([*])=O
- a holo [AntG acyl-carrier protein] (MNXM1562702; metacycM:AntG-ACP), C14H25N3O8PS*2, charge -1, SMILES [*]N[C@@H](COP(=O)([O-])OCC(C)(C)[C@@H](O)C(=O)NCCC(=O)NCCS)C([*])=O
- antimycin intermediate 1-[AntC non-ribosomal peptide synthase] (MNXM1562926; metacycM:Intermediate-1-AntC), C26H37N5O13PS*2, charge -1, SMILES [*]N[C@@H](COP(=O)([O-])OCC(C)(C)[C@@H](O)C(=O)NCCC(=O)NCCSC(=O)[C@@H](NC(=O)C1=CC=CC(NC=O)=C1O)[C@@H](C)O)C([*])=O
- H(+) (MNXM1; mnx:PROTON), H, charge 1, SMILES [H+]

The same reaction in each source database:
- MetaCyc RXN-23200: 3-formamidosalicyl-[AntG acyl-carrier protein] + an L-threonyl-[AntC non-ribosomal peptide synthase] => antimycin intermediate 1-[AntC non-ribosomal peptide synthase] + a holo [AntG acyl-carrier protein] + H+
